A glycan

## Properties
- Mass: 2153
- Composition: (Gal)3 (GlcNAc)5 (LFuc)1 (Man)3

Name of this glycan: (Gal)3 (GlcNAc)5 (LFuc)1 (Man)3
KEGG glycan G00695
